Curated chemical-gene interactions, Comparative Toxicogenomics Database
Organism: Mus musculus

Interactions in context:
- the compound binds to and results in increased activity of HTR4 protein (PMID 12736770, 18061284)

Compound: RS 67333 (MeSH C107826)
